# Rtn3
Organism: Mus musculus
Protein name: Reticulon-3

Receptors in cell-cell communication lists:
- Rtn4r (Reticulon-4 receptor): listed by CellTalkDB, ConnectomeDB2025; PMID 17189258